Reaction: phenylacetaldehyde:NAD+ oxidoreductase
KEGG reaction R02536

[Equation]
Phenylacetaldehyde + NAD+ + H2O <=> Phenylacetic acid + NADH + H+

[Compounds]
  H2O (C00001, H2O)
  NAD+ (C00003, C21H28N7O14P2)
  NADH (C00004, C21H29N7O14P2)
  H+ (C00080, H)
  Phenylacetaldehyde (C00601, C8H8O)
  Phenylacetic acid (C07086, C8H8O2)

[Substrate-product pairs]
  NAD+ / NADH (RC00001)
  Phenylacetaldehyde / Phenylacetic acid (RC00080)

[Pathways]
  Phenylalanine metabolism (map00360)
  Styrene degradation (map00643)
  Metabolic pathways (map01100)
  Microbial metabolism in diverse environments (map01120)

[Enzymes]
  phenylacetaldehyde dehydrogenase (EC 1.2.1.39)
  aldehyde dehydrogenase [NAD(P)+] (EC 1.2.1.5)

[Orthologs]
  aldehyde dehydrogenase (NAD(P)+) (ALDH3, K00129): human ALDH3A1, ALDH1A3, ALDH3B1, ALDH3B2
  phenylacetaldehyde dehydrogenase (feaB, tynC, K00146): E. coli feaB

[Comment]
  NADP+ (see R02537)

[Cross-references]
  RHEA: 21395
